Pathway: chorismate biosynthesis
Organism: Campylobacter jejuni subsp. jejuni serotype O:2 (strain ATCC 700819 / NCTC 11168)

Class: Metabolic intermediate biosynthesis

Sub-pathway: chorismate from D-erythrose 4-phosphate and phosphoenolpyruvate
Step 2 of 7: 3-dehydroquinate synthase, gene aroB (Cj1008c), UniProt Q9PNT2, EC 4.2.3.4
  7-phospho-2-dehydro-3-deoxy-D-arabino-heptonate = 3-dehydroquinate + phosphate [RHEA:21968]
  Cofactors: NAD(+), Co(2+), Zn(2+)
  Location: Cytoplasm
  Function: Catalyzes the conversion of 3-deoxy-D-arabino-heptulosonate 7-phosphate (DAHP) to dehydroquinate (DHQ).
  Evidence for the pathway: by sequence model
Step 3 of 7: 3-dehydroquinate dehydratase, gene aroQ (Cj0066c), UniProt Q9PJ53, EC 4.2.1.10
  3-dehydroquinate = 3-dehydroshikimate + H2O [RHEA:21096]
  Evidence for the pathway: by sequence model
Step 6 of 7: 3-phosphoshikimate 1-carboxyvinyltransferase, gene aroA (Cj0895c), UniProt P0C630, EC 2.5.1.19
  3-phosphoshikimate + phosphoenolpyruvate => 5-O-(1-carboxyvinyl)-3-phosphoshikimate + phosphate [RHEA:21256]
  Location: Cytoplasm
  Function: Catalyzes the transfer of the enolpyruvyl moiety of phosphoenolpyruvate (PEP) to the 5-hydroxyl of shikimate-3-phosphate (S3P) to produce enolpyruvyl shikimate-3-phosphate and inorganic phosphate.
  Evidence for the pathway: by sequence model
Step 7 of 7: Chorismate synthase, gene aroC (Cj1634c), UniProt Q9PM41, EC 4.2.3.5
  5-O-(1-carboxyvinyl)-3-phosphoshikimate = chorismate + phosphate [RHEA:21020]
  Cofactors: FMNH2
  Function: Catalyzes the anti-1,4-elimination of the C-3 phosphate and the C-6 proR hydrogen from 5-enolpyruvylshikimate-3-phosphate (EPSP) to yield chorismate, which is the branch point compound that serves as the starting substrate for the three terminal pathways of aromatic amino acid biosynthesis. This reaction introduces a second double bond into the aromatic ring system.
  Evidence for the pathway: by sequence model
